MNXR117213: protein O-GlcNAcase

Reaction: N-acetyl-D-glucosamine (MNXM1105935) + L-threonine residue (MNXM729162) = O-(N-acetyl-beta-D-glucosaminyl)-L-threonine residue (MNXM727791) + H2O (WATER)
Mass and charge balanced.
Compounds:
- N-acetyl-D-glucosamine (MNXM1105935; chebi:506227), C8H15NO6, charge 0, SMILES CC(=O)N[C@H]1C(O)O[C@H](CO)[C@@H](O)[C@@H]1O
- L-threonine residue (MNXM729162; chebi:30013), C4H7NO2*2, charge 0, SMILES [*]N[C@H](C([*])=O)[C@@H](C)O
- O-(N-acetyl-beta-D-glucosaminyl)-L-threonine residue (MNXM727791; chebi:90840), C12H20N2O7*2, charge 0, SMILES [*]N[C@H](C([*])=O)[C@@H](C)O[C@@H]1O[C@H](CO)[C@@H](O)[C@H](O)[C@H]1NC(C)=O
- H2O (WATER; mnx:WATER), H2O, charge 0, SMILES [H]O[H]
EC numbers: 3.2.1.169 (protein O-GlcNAcase)

The same reaction in each source database:
- MetaCyc RXN-11891: an N-acetyl-beta-D-glucosaminyl-L-threonine-[protein] + H2O => N-acetyl-D-glucosamine + a [protein]-L-threonine
